# TTC3
Type: protein
Organism: Homo sapiens
Identifier: P53804
Protein name: E3 ubiquitin-protein ligase TTC3

Curated causal relations that act on it:
- AKT (protein family: AKT1, AKT2, AKT3) up-regulates TTC3 by phosphorylation at Ser378 (AYTPRSLsAPIFTTS).
  Evidence (PMID 20059950; Homo sapiens): Phosphorylation of ttc3 at ser378 is required for efficient biological function together, these observations support that ttc3 is a phosphorylation target of akt both in an in vitro and in a cellular context
- AKT1 (RAC-alpha serine/threonine-protein kinase) up-regulates TTC3 by phosphorylation at Ser378 (AYTPRSLsAPIFTTS).
  Evidence (PMID 20059950; Homo sapiens): Phosphorylation of ttc3 at ser378 is required for efficient biological function together, these observations support that ttc3 is a phosphorylation target of akt both in an in vitro and in a cellular context
- Ub:E2 (complex: E2 conjugating enzyme, Ubiquitin) up-regulates the activity of TTC3 by ubiquitination.
  Evidence (PMID 34199813; Homo sapiens): The ubiquitination process is mediated sequentially by three classes of enzymes consisting of a Ub-activating enzyme E1, a Ub-conjugating enzyme E2, and a Ub ligase E3. Ub is first activated by E1 in an adenosine 5′-triphosphate (ATP)-dependent manner t